Decreased, myelin basic protein expression in oligodendrocytes
Key event 2105, AOP-Wiki

Level of organisation: Molecular
Upstream events: Antagonism, Thyroid Receptor
Downstream events: Demyelination, increased

Part of:
- Thyroid hormone antagonism leading to impaired oligodendrocyte maturation during development and subsequent decreased cognition (AOP 485, as key event)
- Decreased thyroid hormone levels in the brain regulated via transport, metabolism and TR activation leading to decreased cognition and motor function (AOP 610, as key event)